Pathway: gluconeogenesis
Organism: Chlorobium phaeobacteroides (strain BS1)

Class: Carbohydrate biosynthesis

Member: Triosephosphate isomerase, gene tpiA (Cphamn1_0908), UniProt B3EPH5, EC 5.3.1.1
  D-glyceraldehyde 3-phosphate = dihydroxyacetone phosphate [RHEA:18585]
  Location: Cytoplasm
  Function: Involved in the gluconeogenesis. Catalyzes stereospecifically the conversion of dihydroxyacetone phosphate (DHAP) to D-glyceraldehyde-3-phosphate (G3P).
  Evidence for the pathway: by sequence model
